One subsystem of Yilmaz2016 - Genome scale metabolic model - Caenorhabditis elegans (iCEL1273) (BioModels MODEL1604210000), a genome-scale metabolic model of Caenorhabditis elegans: 4 reactions and 74 genes.

reaction | equation | compartment | EC | gene rule | PMID
L-glutamate:tRNA(Glu) ligase (AMP-forming) | ATP + L-Glutamate + tRNA (Glu) => AMP + L-Glutamyl-tRNA(Glu) + Diphosphate | cytosol | - | ears-1 | -
L-glutamate:tRNA(Glu) ligase (AMP-forming) | ATP + L-Glutamate + tRNA (Glu) => AMP + L-Glutamyl-tRNA(Glu) + Diphosphate | mitochondria | - | ears-2 | -
Fe(II):oxygen oxidoreductase | 4 Fe2+ + 4 H+ + O2 => 4 Fe3+ + 2 H2O | cytosol | - | ftn-1 or ftn-2 | -
UDP-glucuronate-bilirubin glucuronyltransferase | 2 UDP-D-glucuronate + Bilirubin => 2 UDP + Bilirubin beta-diglucuronide | cytosol | - | C03A7.13 or C55H1.1 or F10D2.12 or F54C1.1 or H10D18.6 or ugt-67 [H23N18.4] or K04A8.10 or ugt-1 or ugt-10 or ugt-11 or ugt-12 or ugt-13 or ugt-14 or ugt-15 or ugt-16 or ugt-17 or ugt-18 or ugt-19 or ugt-2 or ugt-20 or ugt-21 or ugt-22 or ugt-23 or ugt-24 or ugt-25 or ugt-26 or ugt-27 or ugt-29 or ugt-3 or ugt-30 or ugt-31 or ugt-32 or ugt-33 or ugt-34 or ugt-35 or ugt-36 or ugt-37 or ugt-38 or ugt-39 or ugt-4 or ugt-40 or ugt-41 or ugt-42 or ugt-43 or ugt-44 or ugt-45 or ugt-46 or ugt-47 or ugt-48 or ugt-49 or ugt-5 or ugt-50 or ugt-51 or ugt-52 or ugt-53 or ugt-54 or ugt-55 or ugt-56 or ugt-58 or ugt-59 or ugt-6 or ugt-60 or ugt-61 or ugt-62 or ugt-63 or ugt-64 or ugt-65 or ugt-7 or ugt-8 or ugt-9 | -

Subsystem: Porphyrin and chlorophyll metabolism